PMF1
Organism: Homo sapiens
Identifier: Q6P1K2
Protein name: Polyamine-modulated factor 1

Regulation collected from pathway and interaction resources:
1. Signalling regulators without a cited paper, each activates PMF1: CLK1 [Wang]
2. TBP (TATA-box-binding protein) induces transcription of PMF1 [DoRothEA-A, ENCODE-proximal, ORegAnno, PAZAR, DoRothEA confidence A; PMID 2153298, 2159384, 9388207]
3. STAT6 (Signal transducer and activator of transcription 6) regulates transcription of PMF1 [PAZAR; PMID 21828071]
4. Binding partners, no direction known: BICD2 [HuRI, IntAct; PMID 32296183]; CEP126 [HPRD, SPIKE; PMID 16169070, 17145710]; COPS6 [HPRD, SPIKE; PMID 16169070]; CRMP1 [HPRD, SPIKE; PMID 16169070]; DSN1 [HINT, HPRD; PMID 26496610, 27881301, 33961781, 38459127, 15502821]; FBXO28 [HuRI, IntAct; PMID 32296183]; GDF9 [HPRD, SPIKE; PMID 16169070]; GIT1 [HPRD, SPIKE; PMID 16169070]; MED31 [HPRD, SPIKE; PMID 16169070]; MIS12 [HINT, HPRD, HuRI, IntAct; PMID 26496610, 27881301, 35271311, 37398436, 38459127, 15502821, 25416956, 32296183]; NFE2L2 [BioGRID, HINT, HPRD, NRF2ome, SPIKE; PMID 10419538, 11256947, 12020345, 32911434]; PTN [HPRD, SPIKE; PMID 16169070, 16713569]; TSNAX [HuRI, IntAct; PMID 32296183]

Intercellular roles and location: intracellular